MNXR201394: reaction in the MetaNetX namespace

Reaction: reduced [NADPH--hemoprotein reductase] + 3-dehydro-6alpha-hydroxy-28-norteasterone + O2 = oxidized [NADPH--hemoprotein reductase] + 6-dehydro-28-norteasterone + 2 H2O
Not balanced or not checked.

The same reaction in each source database:
- Rhea 70131: 3-dehydro-6alpha-hydroxy-28-norteasterone + reduced [NADPH--hemoprotein reductase] + O2 = 6-dehydro-28-norteasterone + oxidized [NADPH--hemoprotein reductase] + 2 H2O + H(+)
